A mathematical model (Mammalia)

Compartments: cell (size 1) GO:0005622

Species
- Mb: symbol species_0; initial 9; CHEBI:33699. The initial concentration of Mb got from the curve in the paper at time=0
- Bc: symbol species_1; initial 2; UniProt O00327 BMAL1. In order to get the similar shape of the plot,we assigned 2nM as initial concentration for Bc
- Bcp: symbol species_2; initial 0; UniProt O00327 BMAL1
- Bn: symbol species_3; initial 1.9; UniProt O00327 BMAL1
- Cc: symbol species_4; initial 0; UniProt Q16526 CRY1; UniProt Q8IV71 CRY2
- Mc: symbol species_5; initial 1.4; CHEBI:33699. Initial concentration for Mc got from the value of the curve at time=0 in the paper.
- Ccp: symbol species_6; initial 0; UniProt Q16526 CRY1; UniProt Q8IV71 CRY2
- Mp: symbol species_7; initial 1.6; CHEBI:33699. Initial concentration for Mp got from the value of curve at time=0 in the paper.
- Pc: symbol species_8; initial 0; UniProt O15534 PER1; UniProt O15055 PER2; UniProt P56645 PER3
- Pcp: symbol species_9; initial 0; UniProt O15534 PER1; UniProt O15055 PER2; UniProt P56645 PER3
- PCc: symbol species_10; initial 0; UniProt O15534 PER1; UniProt Q16526 CRY1; UniProt O15055 PER2; UniProt P56645 PER3
- PCcp: symbol species_11; initial 0; UniProt O15534 PER1; UniProt Q16526 CRY1; UniProt O15055 PER2; UniProt Q8IV71 CRY2; UniProt P56645 PER3
- PCn: symbol species_12; initial 1; UniProt O15534 PER1; UniProt Q16526 CRY1; UniProt P56645 PER3; UniProt Q8IV71 CRY2
- Bnp: symbol species_13; initial 0; UniProt O00327 BMAL1
- PCnp: symbol species_14; initial 0; UniProt O15534 PER1; UniProt Q16526 CRY1; UniProt Q8IV71 CRY2; UniProt P56645 PER3
- In: symbol species_15; initial 0

Reactions
1. Mb synthesized: (nothing) => Mb
   modifier: Bn (lowers the rate)
   rate = cell * function_0(vsb, K, m, species_3)
   with vsb = 1, K (Kib) = 2.2, m = 2
   GO:0045892
2. Mb translated into protein: (nothing) => Bc
   modifier: Mb (raises the rate)
   rate = cell * function_1(k, species_0)
   with k (ksb) = 0.12
   GO:0006412
3. Mb nonspecific degradation: Mb => (nothing)
   rate = cell * k1 * species_0
   with k1 (kdmb) = 0.01
   GO:0044257
4. Bc phosphorylation: Bc => Bcp
   rate = cell * function_2(V, species_1, Km)
   with V (V1b) = 0.5, Km (Kp) = 0.1
   GO:0006468
5. Bc transfered from cytosolic to nuclear: Bc <=> Bn
   rate = cell * (k1 * species_1 - k2 * species_3)
   with k1 (k5) = 0.4, k2 (k6) = 0.2
   GO:0000060
6. Mc translated into protein: (nothing) => Cc
   modifier: Mc (raises the rate)
   rate = cell * function_1(k, species_5)
   with k (ksc) = 1.6
   GO:0006412
7. Mc nonspecific degradation: Mc => (nothing)
   rate = cell * k1 * species_5
   with k1 (kdmc) = 0.01
   GO:0044257
8. Cc phosphorylation: Cc => Ccp
   rate = cell * function_2(V, species_4, Km)
   with V (V1c) = 0.6, Km (Kp) = 0.1
   GO:0006468
9. Ccp specific degradation: Ccp => (nothing)
   rate = cell * function_2(V, species_6, Km)
   with V (vdcc) = 0.7, Km (Kd) = 0.3
   GO:0008233
10. Mp synthesis: (nothing) => Mp
   modifier: Bn (raises the rate)
   rate = cell * function_3(Vs, species_3, n, K)
   with Vs (vsp) = 1.5, n = 4, K (Kap) = 0.7
   GO:0045893
11. Mp translated into protein: (nothing) => Pc
   modifier: Mp (raises the rate)
   rate = cell * function_1(k, species_7)
   with k (ksp) = 0.6
   GO:0006412
12. Pcp specific degradation: Pcp => (nothing)
   rate = cell * function_2(V, species_9, Km)
   with V (vdpc) = 0.7, Km (Kd) = 0.3
   GO:0008233
13. Pc phosphorylation: Pc => Pcp
   rate = cell * function_2(V, species_8, Km)
   with V (V1p) = 0.4, Km (Kp) = 0.1
   GO:0006468
14. Cc and Pc produce complex Per_Cry: Cc + Pc <=> PCc
   rate = cell * (k1 * species_4 * species_8 - k2 * species_10)
   with k1 (k3) = 0.4, k2 (k4) = 0.2
   GO:0043623
15. PCc phosphorylation: PCc => PCcp
   rate = cell * function_2(V, species_10, Km)
   with V (V1pc) = 0.4, Km (Kp) = 0.1
   GO:0006468
16. PCcp specific degradation: PCcp => (nothing)
   rate = cell * function_2(V, species_11, Km)
   with V (vdpcc) = 0.7, Km (Kd) = 0.3
   GO:0008233
17. PCc transfered into nuclear: PCc <=> PCn
   rate = cell * (k1 * species_10 - k2 * species_12)
   with k1 = 0.4, k2 = 0.2
   GO:0000060
18. PCnp nonspecific degradation: PCnp => (nothing)
   rate = cell * k1 * species_14
   with k1 (kdn) = 0.01
   GO:0044257
19. Bcp nonspecific degradation: Bcp => (nothing)
   rate = cell * k1 * species_2
   with k1 (kdn) = 0.01
   GO:0044257
20. Bnp nonspecific degradation: Bnp => (nothing)
   rate = cell * k1 * species_13
   with k1 (kdn) = 0.01
   GO:0044257
21. Mc synthesis: (nothing) => Mc
   modifier: Bn (raises the rate)
   rate = cell * function_3(Vs, species_3, n, K)
   with Vs (vsc) = 1.1, n = 4, K (Kac) = 0.6
   GO:0045893
22. PCn phosphorylation: PCn => PCnp
   rate = cell * function_2(V, species_12, Km)
   with V (V3pc) = 0.4, Km (Kp) = 0.1
   GO:0006468
23. Mp nonspecific degradation: Mp => (nothing)
   rate = cell * k1 * species_7
   with k1 (kdmp) = 0.01
   GO:0044257
24. Per_Cry and Clock_Bmal form inactive complex: PCn + Bn <=> In
   rate = cell * (k1 * species_12 * species_3 - k2 * species_15)
   with k1 (k7) = 0.5, k2 (k8) = 0.1
   GO:0043623
25. Mb specific degradation: Mb => (nothing)
   rate = cell * function_2(V, species_0, Km)
   with V (vmb) = 0.8, Km (Kmb) = 0.4
   GO:0008233
26. Mc specific degradation: Mc => (nothing)
   rate = cell * function_2(V, species_5, Km)
   with V (vmc) = 1, Km (Kmc) = 0.4
   GO:0008233
27. Mp specific degradation: Mp => (nothing)
   rate = cell * function_2(V, species_7, Km)
   with V (vmp) = 1.1, Km (Kmp) = 0.31
   GO:0008233
28. Pc nonspecific degradation: Pc => (nothing)
   rate = cell * k1 * species_8
   with k1 (kdn) = 0.01
   GO:0044257
29. Cc nonspecific degradation: Cc => (nothing)
   rate = cell * k1 * species_4
   with k1 (kdnc) = 0.12
   GO:0044257
30. Pcp nonspecific degradation: Pcp => (nothing)
   rate = cell * k1 * species_9
   with k1 (kdn) = 0.01
   GO:0044257
31. Ccp nonspecific degradation: Ccp => (nothing)
   rate = cell * k1 * species_6
   with k1 (kdn) = 0.01
   GO:0044257
32. PCcp nonspecific degradation: PCcp => (nothing)
   rate = cell * k1 * species_11
   with k1 (kdn) = 0.01
   GO:0044257
33. PCc nonspecific degradation: PCc => (nothing)
   rate = cell * k1 * species_10
   with k1 (kdn) = 0.01
   GO:0044257
34. PCnp specific degradation: PCnp => (nothing)
   rate = cell * function_2(V, species_14, Km)
   with V (vdpcn) = 0.7, Km (Kd) = 0.3
   GO:0008233
35. Bc nonspecific degradation: Bc => (nothing)
   rate = cell * k1 * species_1
   with k1 (kdn) = 0.01
   GO:0044257
36. Bcp specific degradation: Bcp => (nothing)
   rate = cell * function_2(V, species_2, Km)
   with V (vdbc) = 0.5, Km (Kd) = 0.3
   GO:0008233
37. Bn phosphorylation: Bn => Bnp
   rate = cell * function_2(V, species_3, Km)
   with V (V3b) = 0.5, Km (Kp) = 0.1
   GO:0006468
38. Bnp specific degradation: Bnp => (nothing)
   rate = cell * function_2(V, species_13, Km)
   with V (vdbn) = 0.6, Km (Kd) = 0.3
   GO:0008233
39. In nonspecific degration: In => (nothing)
   rate = cell * k1 * species_15
   with k1 (kdn) = 0.01
   GO:0044257
40. In specific degradation: In => (nothing)
   rate = cell * function_2(V, species_15, Km)
   with V (vdin) = 0.8, Km (Kd) = 0.3
   GO:0008233
41. Bn nonspecific degradation: Bn => (nothing)
   rate = cell * k1 * species_3
   with k1 (kdn) = 0.01
   GO:0044257
42. Bcp dephosphorylation: Bcp => Bc
   rate = cell * function_2(V, species_2, Km)
   with V (V2b) = 0.1, Km (Kdp) = 0.1
   GO:0006470
43. Bnp dephosphorylation: Bnp => Bn
   rate = cell * function_2(V, species_13, Km)
   with V (V4b) = 0.2, Km (Kdp) = 0.1
   GO:0006470
44. Ccp dephosphorylation: Ccp => Cc
   rate = cell * function_2(V, species_6, Km)
   with V (V2c) = 0.1, Km (Kdp) = 0.1
   GO:0006470
45. Pcp dephosphorylation: Pcp => Pc
   rate = cell * function_2(V, species_9, Km)
   with V (V2p) = 0.3, Km (Kdp) = 0.1
   GO:0006470
46. PCnp dephosphorylation: PCnp => PCn
   rate = cell * function_2(V, species_14, Km)
   with V (V4pc) = 0.1, Km (Kdp) = 0.1
   GO:0006470
47. PCn nonspecific degradation: PCn => (nothing)
   rate = cell * k1 * species_12
   with k1 (kdn) = 0.01
   GO:0044257
48. PCcp dephosphorylation: PCcp => PCc
   rate = cell * function_2(V, species_11, Km)
   with V (V2pc) = 0.1, Km (Kdp) = 0.1
   GO:0006470, GO:0016311

Functions
- function_3(Vs, B, n, K) = Vs * B^n / (K^n + B^n)
- function_2(V, substrate, Km) = V * substrate / (Km + substrate)
- function_1(k, mRNA) = k * mRNA
- function_0(vsb, K, m, Bn) = vsb * K^m / (K^m + Bn^m)

This is Leloup2003_CircClock_DD (BioModels BIOMD0000000073).

Organism: Mammalia
Publication: PMID 12775757
Annotated as: KEGG hsa04710, GO:0042752

This model is according to the paper Toward a detailed computational model for the mammalian circadian clock . In this model only interlocked negative and positive regulation of Per, Cry, Bmal gene are involved. Some initial values were not provided, therefore they were chosen to fit the curve from the paper.
Figure2A re-produced by Copasi 4.0.19 and roadRunner online.